Candidate Homo sapiens genes, from OCR of the figure and alias matching: STC2, PPP3CA, MAPK1, GSK3B, MAPK3, CARD16, PPP3CB, PPP3R2, PPP3R1, PPP3CC

Caption: An illustrative model of amelioration of ER stress–induced β-cell apoptosis by GKA. Activation of glucokinase in β-cells induces insulin secretion and the upregulation of IRS-2, which results in the activation of insulin signaling and β-cell proliferation. Under ER stress, GKA correspondingly increases IRS-2 and inactivates GSK-3β by its phosphorylation (1). GKA also decreases CHOP expression via ERK-dependent pathway and increases the expression of ER stress–related molecules, such as Stc2, Ero-1, Sdf2l1, and Edem-2 (2). These multiple pathways in β-cells coordinately suppress the proapoptotic gene Bax, allowing adaptation and survival against ER stress. VDCC, voltage-dependent Ca2+ channel; KATP channel, ATP-sensitive potassium channel.
Paper: Glucokinase Activation Ameliorates ER Stress–Induced Apoptosis in Pancreatic β-Cells. Jun Shirakawa, et al. Diabetes. 2013 Oct;62(10):3448-3458. PMC3781485, F7
Pathway figure: An illustrative model of amelioration of ER stress–induced Beta-cell apoptosis by GKA
